# ATG9B
Type: protein
Organism: Homo sapiens
Identifier: Q674R7
Protein name: Autophagy-related protein 9B

Curated causal relations that act on it:
1. TFE3 (Transcription factor E3) increases the expression of ATG9B by transcriptional regulation (indirect).
  Evidence (PMID 24448649): The most significantly up-regulated genes encode proteins that play an essential role in formation of autophagosomes (ATG16L1, ATG9B, GABARAPL1, and WIPI1), as well as their degradation (UVRAG). Analysis of the LC3II/LC3I ratio upon TFE3, TFEB, or MITF1 overexpression confirmed autophagy induction (Fig. 4, B and C). Accordingly, we observed an accumulation of autophagosomes in TFE3-expressing cells